Organism: Staphylococcus aureus (strain Newman)

Member: Pyridoxal 5'-phosphate synthase subunit PdxS, gene pdxS (NWMN_0481), UniProt A6QEH1, EC 4.3.3.6
  aldehydo-D-ribose 5-phosphate + D-glyceraldehyde 3-phosphate + L-glutamine = pyridoxal 5'-phosphate + L-glutamate + phosphate + 3 H2O + H(+) [RHEA:31507]
  Function: Catalyzes the formation of pyridoxal 5'-phosphate from ribose 5-phosphate (RBP), glyceraldehyde 3-phosphate (G3P) and ammonia. The ammonia is provided by the PdxT subunit. Can also use ribulose 5-phosphate and dihydroxyacetone phosphate as substrates, resulting from enzyme-catalyzed isomerization of RBP and G3P, respectively.
  Evidence for the pathway: by sequence model
Member: Pyridoxal 5'-phosphate synthase subunit PdxT, gene pdxT (NWMN_0482), UniProt A6QEH2, EC 4.3.3.6, 3.5.1.2
  aldehydo-D-ribose 5-phosphate + D-glyceraldehyde 3-phosphate + L-glutamine = pyridoxal 5'-phosphate + L-glutamate + phosphate + 3 H2O + H(+) [RHEA:31507]
  L-glutamine + H2O = L-glutamate + NH4(+) [RHEA:15889]
  Evidence for the pathway: by sequence model

Pathway: pyridoxal 5'-phosphate biosynthesis (cofactor biosynthesis) in Staphylococcus aureus (strain Newman).
